nf-kb signaling pathway
Signed pathway graph from BioCarta. Organism: Homo sapiens.

I-kappa-B-alpha/RELA/p50/ubiquitin promotes (+) degradation (process); protein ubiquitination (process)
p105/RELA/ubiquitin promotes (+) protein ubiquitination (process)
CHUK promotes (+) protein ubiquitination (process)
IL-1/IL-1R/MYD88/IRAK/TRAF6 is a complex of IL-1R/MYD88/IRAK/TRAF6, IL1A
IL-1/IL-1R/MYD88/IRAK/TRAF6 activates or gives rise to (+) IKK-alpha/MEKK1/NIK; TAB1/TAK1
TAB1/TAK1 activates or gives rise to (+) IKK-alpha/MEKK1/NIK
LPS activates or gives rise to (+) LPS/TLR4/TLR4/MYD88/IRAK/TRAF6
TLR4/TLR4/MYD88/IRAK/TRAF6 activates or gives rise to (+) LPS/TLR4/TLR4/MYD88/IRAK/TRAF6
LPS/TLR4/TLR4/MYD88/IRAK/TRAF6 activates or gives rise to (+) IKK-alpha/MEKK1/NIK
TNF/TNF R/FADD/TRADD/RIP/TRAF6 is a complex of TNF R/FADD/TRADD/RIP/TRAF6, TNF
TNF/TNF R/FADD/TRADD/RIP/TRAF6 activates or gives rise to (+) IKK-alpha/MEKK1/NIK
IKK-alpha/MEKK1/NIK activates or gives rise to (+) IKK2/IKK3/IKK1
IKK2/IKK3/IKK1 activates or gives rise to (+) NF-kappa-B
IKK2/IKK3/IKK1 promotes (+) protein ubiquitination (process)
NF-kappa-B activates or gives rise to (+) NF-kappa-B
NF-kappa-B activates transcription of (+) NFKBIA
NF-kappa-B promotes (+) protein ubiquitination (process); degradation (process)
NFKBIA activates or gives rise to (+) NFKBIA
NF-kappa-B/I-kappa-B-alpha is a complex of NFKBIA, p105/RELA/ubiquitin
NF-kappa-B/I-kappa-B-alpha promotes (+) protein ubiquitination (process)

Genes (11): CHUK, FADD, IL1A, MYD88, NFKBIA, RELA, TAB1, TLR4, TNF, TRADD, TRAF6